KRE5, Kre5p (Saccharomyces cerevisiae S288c)
============================================

Lipid-related gene in the LIPID MAPS Proteome Database (LMP007509). Gene ID 854514. UniProt P22023.

Synonyms: -
Alternate names: Kre5p
Function: Required for (1->6)-beta-D-glucan synthesis and normal cell growth.
Similarity: To D.melanogaster UGGG. {ECO:0000305}.
Subcellular Location: Endoplasmic reticulum lumen.
KEGG pathways: Protein processing in endoplasmic reticulum
Reactome pathways: Calnexin/calreticulin cycle; ER Quality Control Compartment (ERQC)
GO function: UDP-glucose:glycoprotein glucosyltransferase activity (IDA)
GO process: (1->6)-beta-D-glucan biosynthetic process (TAS); cell wall organization (IEA); protein glycosylation (IEA); UDP-glucosylation (IDA)
GO component: endoplasmic reticulum (TAS)
Domains: UDP-glucose:Glycoprotein Glucosyltransferase